Pathway figure: Gut microbiota‐derived metabolites modulate mitochondria‐associated membrane (MAM) function in neurodegenerative and metabolic disorders
Paper: Mitochondria‐associated membranes (MAMs): molecular organization, cellular functions, and their role in health and disease. Viet Bui, et al. FEBS Open Bio. 2026 Jan;16(1). PMC12767778, F3

Caption: Gut microbiota‐derived metabolites modulate mitochondria‐associated membrane (MAM) function in neurodegenerative and metabolic disorders. Schematic illustration of the interplay between gut microbiota, MAMs, and neurodegeneration. (A) In healthy conditions, gut microbiota‐derived metabolites support normal MAM function, facilitating proper calcium signaling, lipid exchange, and energy regulation between the endoplasmic reticulum (ER) and mitochondria via the IP3R–GRP75–VDAC1 complex. (B) In disease states such as diabetes mellitus (DM) and Alzheimer's disease (AD), increased transglutaminase type 2 (TGM2) expression disrupts MAM integrity, leading to elevated mitochondrial reactive oxygen species (ROS) production, abnormal calcium handling, and accumulation of pathological proteins (phospho‐tau and β‐amyloid). (C) Therapeutic intervention with urolithin A, a gut microbiota‐derived metabolite from ellagitannins, blocks TGM2 expression, normalizes mitochondrial ROS levels, and restores MAM function, potentially mitigating neurodegenerative processes. This mechanism represents a novel gut–brain axis pathway with implications for both metabolic and neurodegenerative disorders
